# Aspartate Metabolism (SMP0002422, PW002529)

Organism: Arabidopsis thaliana
Category: Metabolic

## Steps
1. L-Malic acid + NAD <=> NADH + Hydrogen Ion + Oxalacetic acid; catalysed by Malate dehydrogenase, cytoplasmic (c-NAD-MDH1)
2. NADH + Hydrogen Ion + Oxalacetic acid => L-Malic acid + NAD; catalysed by Malate dehydrogenase, chloroplastic (At3g47520); EC 1.1.1.37
3. Oxalacetic acid [Cytosol] + L-Glutamic acid <=> L-Aspartic acid [Cytosol] + Oxoglutaric acid [Cytosol]; catalysed by Aspartate aminotransferase, cytoplasmic (ASP4, ASP2) in Cytosol; EC 2.6.1.1
4. L-Glutamic acid + Oxalacetic acid <=> Oxoglutaric acid + L-Aspartic acid; catalysed by Aspartate aminotransferase, mitochondrial (ASP1); EC 2.6.1.1; in Mitochondrion
5. L-Glutamic acid + Oxalacetic acid <=> L-Aspartic acid + Oxoglutaric acid; catalysed by Aspartate aminotransferase 3, chloroplastic (ASP3); EC 2.6.1.1
6. L-Glutamic acid + Oxalacetic acid <=> L-Aspartic acid + Oxoglutaric acid; catalysed by Aspartate aminotransferase, chloroplastic (ASP5); EC 2.6.1.1
7. NADH + Hydrogen Ion + Oxalacetic acid => L-Malic acid + NAD; catalysed by Malate dehydrogenase, mitochondrial (At1g53240, At3g15020); EC 1.1.1.37

## Proteins
Malate dehydrogenase, cytoplasmic (c-NAD-MDH1, P93819); Aspartate aminotransferase, cytoplasmic isozyme 1 (ASP2, P46645); Aspartate aminotransferase, mitochondrial (ASP1, P46643); Aspartate aminotransferase 3, chloroplastic (ASP3, P46644); Aspartate aminotransferase, chloroplastic (ASP5, P46248); Malate dehydrogenase, chloroplastic (At3g47520, Q9SN86); Aspartate aminotransferase, cytoplasmic isozyme 2 (ASP4, P46646); Malate dehydrogenase 2, mitochondrial (At3g15020, Q9LKA3); Malate dehydrogenase 1, mitochondrial (At1g53240, Q9ZP06)

## Metabolites
Hydrogen Ion; L-Aspartic acid; L-Glutamic acid; L-Malic acid; NAD; NADH; Oxalacetic acid; Oxoglutaric acid

## Summary
Aspartate is synthesized from oxaloacetic acid and l-glutamate in the cytosol, the chloroplast, the mitochondria and the peroxisome. Aspartate is broken down via conversion to malate, a part of the reversible malate-aspartate shuttle in the mitochondrial and cytoplasmic space. This shuttle involves the transfer of reduction equivalents across the mitochondrial membrane to produce ATP. NADH is unable to cross the inner mitochondrial membrane. Therefore, the shuttle allows electrons from NADH in the cytosol, a product of glycolysis, to cross the inner mitochondrial membrane to produce ATP.

## References
PMID 9774405, PMID 16623902, PMID 14671022, PMID 18385124, PMID 12068109, PMID 11743115, PMID 17376163, PMID 18820081, PMID 20876337, PMID 9535706, PMID 9611168, PMID 12968022